Organism: Homo sapiens
Category: Metabolite Pathway / Metabolic

## Reactions
1. PC(13M5/9M5) + L-Serine => Choline + PS(13M5/9M5); catalysed by Phosphatidylserine synthase 1 (PTDSS1); EC 2.7.8.-
2. PS(13M5/9M5) => PE(13M5/9M5) + Carbon dioxide; catalysed by Phosphatidylserine decarboxylase proenzyme (PISD)
3. Ethanolamine + Adenosine triphosphate => Adenosine diphosphate + Hydrogen Ion + O-Phosphoethanolamine; catalysed by Choline kinase alpha (CHKA); EC 2.7.1.82
4. Cytidine triphosphate + O-Phosphoethanolamine => CDP-Ethanolamine + Pyrophosphate; catalysed by Ethanolamine-phosphate cytidylyltransferase (PCYT2); EC 2.7.7.14
5. DG(13M5/9M5/0:0) + CDP-Ethanolamine => Cytidine monophosphate + PE(13M5/9M5); catalysed by Choline/ethanolaminephosphotransferase 1 (CEPT1)

## Linked pathways
Phosphatidylcholine Biosynthesis via PC(13M5/9M5)

## Proteins
Phosphatidylserine synthase 1 (PTDSS1, P48651); Phosphatidylserine decarboxylase proenzyme (PISD, Q9UG56); Ethanolamine-phosphate cytidylyltransferase (PCYT2, Q99447); Choline/ethanolaminephosphotransferase 1 (CEPT1, Q9Y6K0); Choline kinase alpha (CHKA, P35790)

## Metabolites
Adenosine diphosphate; Adenosine triphosphate; CDP-Ethanolamine; Carbon dioxide; Choline; Cytidine monophosphate; Cytidine triphosphate; DG(13M5/9M5/0:0); Ethanolamine; Hydrogen Ion; L-Serine; O-Phosphoethanolamine; PC(13M5/9M5); PE(13M5/9M5); PS(13M5/9M5); Pyrophosphate

## Summary
Phosphatidylethanolamines (PE) are a class of phospholipids that incorporate a phosphoric acid headgroup into a diacylglycerol backbone. They are the second most abundant phospholipid in eukaryotic cell membranes, and contrary to phosphatidylcholine, it is concentrated with phosphatidylserine in the cell membrane's inner leaflet. In Homo sapiens, there exist two phosphatidylethanolamine biosynthesis pathways. In the visualization, all enzymes that are dark green in colour are membrane-localized. The first pathway synthesizes phosphatidylethanolamine from ethanolamine via the Kennedy pathway. First, the cytosol-localized enzyme choline/ethanolamine kinase catalyzes the conversion of choline into phosphocholine. Second, choline-phosphate cytidylyltransferase, localized to the endoplasmic reticulum membrane, catalyzes the conversion of phosphocholine to CDP-choline. Last, choline/ethanolaminephosphotransferase catalyzes phosphatidylcholine biosynthesis from CDP-choline. It requires either magnesium or manganese ions as cofactors. Phosphatidylethanolamine is also synthesized from phosphatidylserine at the mitochondrial inner membrane by phosphatidylserine decarboxylase. Phosphatidylserine, itself, is synthesized using a base-exchange reaction with phosphatidylcholine. This reaction is catalyzed by phosphatidylserine synthase which is located in the endoplasmic reticulum membrane.

## References
PMID 22791820, PMID 10893425, PMID 19915674, PMID 1618328, PMID 16554811, PMID 15489334, PMID 9083101, PMID 14702039

Pathway: Phosphatidylethanolamine Biosynthesis PE(13M5/9M5) (SMP0030393, PW031275)